Trichostrongylus retortaeformis (SBML model, repository sybila/biodivine-boolean-models)

Publication: PMID 22253585

Co-infections alter the host immune response but how the systemic and local processes at the site of infection interact is still unclear. The majority of studies on co-infections concentrate on one of the infecting species, an immune function or group of cells and often focus on the initial phase of the infection. Here, we used a combination of experiments and mathematical modelling to investigate the network of immune responses against single and co-infections with the respiratory bacterium Bordetella bronchiseptica and the gastrointestinal helminth Trichostrongylus retortaeformis. Our goal was to identify representative mediators and functions that could capture the essence of the host immune response as a whole, and to assess how their relative contribution dynamically changed over time and between single and co-infected individuals. Network-based discrete dynamic models of single infections were built using current knowledge of bacterial and helminth immunology; the two single infection models were combined into a co-infection model that was then verified by our empirical findings. Simulations showed that a T helper cell mediated antibody and neutrophil response led to phagocytosis and clearance of B. bronchiseptica from the lungs. This was consistent in single and co-infection with no significant delay induced by the helminth. In contrast, T. retortaeformis intensity decreased faster when co-infected with the bacterium. Simulations suggested that the robust recruitment of neutrophils in the co-infection, added to the activation of IgG and eosinophil driven reduction of larvae, which also played an important role in single infection, contributed to this fast clearance. Perturbation analysis of the models, through the knockout of individual nodes (immune cells), identified the cells critical to parasite persistence and clearance both in single and co-infections. Our integrated approach captured the within-host immuno-dynamics of bacteria-helminth infection and identified key components that can be crucial for explaining individual variability between single and co-infections in natural populations.

Compartments: extracellular; cytosol

Species
- IS [extracellular]: symbol S_16; fixed. T. retortaeformis Larvae (mouse)
- Th1I [cytosol]: symbol S_1; initial 0; levels 0-1. T helper cells subtype I in lungs/small intestine (mouse)
- NE [cytosol]: symbol S_2; initial 0; levels 0-1. Recruited neutrophils (mouse) for more info: http://www.ncbi.nlm.nih.gov/mesh/68009504
- IgG [cytosol]: symbol S_3; initial 0; levels 0-1. Antibody G (mouse)
- IgE [cytosol]: symbol S_4; initial 0; levels 0-1. Antibody E (mouse)
- DCII [cytosol]: symbol S_5; initial 0; levels 0-1. Dendritic cells in the systemic compartment, more info: http://www.ncbi.nlm.nih.gov/mesh/68003713
- IFNgI [cytosol]: symbol S_6; initial 0; levels 0-1. Interferon gamma in lungs/small intestine (mouse)
- IgA [cytosol]: symbol S_7; initial 0; levels 0-1. Antibody A (mouse)
- PIC [cytosol]: symbol S_8; initial 0; levels 0-1. Pro-inflammatory cytokines (mouse) for more info: http://www.ncbi.nlm.nih.gov/mesh/68016207
- T0 [cytosol]: symbol S_9; initial 0; levels 0-1. Naive T cells (mouse)
- Th2II [cytosol]: symbol S_10; initial 0; levels 0-1. Th2 cells in systemic compartment (mouse) for more info: http://www.ncbi.nlm.nih.gov/mesh/68018418
- DCI [cytosol]: symbol S_11; initial 0; levels 0-1. Dendritic cells in lungs/small intestine, for more info: http://www.ncbi.nlm.nih.gov/mesh/68003713
- IL4II [cytosol]: symbol S_12; initial 0; levels 0-1. Interleukin 4 in systemic compartment (mouse) UniProt AccessionID: P07750
- BC [cytosol]: symbol S_13; initial 0; levels 0-1. B-Lymphocytes. See link: http://www.ncbi.nlm.nih.gov/mesh/68001402
- IL13 [cytosol]: symbol S_14; initial 0; levels 0-1. Interleukin 13 (mouse) UniProt AccessionID: P20109
- EL2 [cytosol]: symbol S_15; initial 0; levels 0-1. recruited eosinophils (mouse) for more info: http://www.ncbi.nlm.nih.gov/mesh/68004804
- IL5 [cytosol]: symbol S_17; initial 0; levels 0-1. Interleukin 5 (mouse) UniProt AccessionID: P04401
- IL4I [cytosol]: symbol S_18; initial 0; levels 0-1. Interleukin 4 in the small intestines/lungs (mouse) UniProt AccessionID: P07750
- EL [cytosol]: symbol S_19; initial 0; levels 0-1. resident eosinophils (mouse) for more info: http://www.ncbi.nlm.nih.gov/mesh/68004804
- IL10I [cytosol]: symbol S_20; initial 0; levels 0-1. Interleukin 10 in lungs/small intestine (mouse) UniProt AccessionID: P18893
- AD [cytosol]: symbol S_21; initial 0; levels 0-1. T. retortaeformis- a gastrointestinal helmith (mouse)
- EC [cytosol]: symbol S_22; initial 0; levels 0-1. Epithelial cells in lung/intestine (mouse) for more info: http://www.ncbi.nlm.nih.gov/mesh/68004847
- Th2I [cytosol]: symbol S_23; initial 0; levels 0-1. Th2 cells in lungs/small intestine (mouse)
- TEL [cytosol]: symbol S_24; initial 0; levels 0-1. total eosinophils (mouse) for more info: http://www.ncbi.nlm.nih.gov/mesh/68004804
- IL12II [cytosol]: symbol S_25; initial 0; levels 0-1. Interleukin 12 in systemic compartment (mouse)
- Th1II [cytosol]: symbol S_26; initial 0; levels 0-1. T helper cells subtype I in systemic compartment (mouse)

Logical rules
- Th1I [cytosol]: level 1 if S_26 = 1; otherwise 0
   inputs: Th1II [cytosol] (activates)
   Th1II positively regulates Th1I [1].
- NE [cytosol]: level 1 if S_6 = 1 and not (S_18 = 1 or S_20 = 1) or S_8 = 1 and S_21 = 1 and not (S_18 = 1 or S_20 = 1); otherwise 0
   inputs: IL10I [cytosol] (inhibits), PIC [cytosol] (activates), IL4I [cytosol] (inhibits), IFNgI [cytosol] (activates), AD [cytosol] (activates)
   PIC in conjunction with AD activate NE [1]. IFNgI positively regulates NE [1]. IL4I negatively regulates NE [1]. IL10I inhibits NE [1].
- IgG [cytosol]: level 1 if S_13 = 1; otherwise 0
   inputs: BC [cytosol] (activates)
   BC positively regulates IgG [1].
- IgE [cytosol]: level 1 if S_14 = 1 and S_13 = 1 or S_12 = 1 and S_13 = 1; otherwise 0
   inputs: IL13 [cytosol] (activates), BC [cytosol] (activates), IL4II [cytosol] (activates)
   BC in conjunction with IL13 positively regulate IgE [1]. BC in conjunction with IL4II positively regulate IgE [1].
- DCII [cytosol]: level 1 if S_11 = 1; otherwise 0
   inputs: DCI [cytosol] (activates)
   DCI positively regulates DCII [1].
- IFNgI [cytosol]: level 1 if S_11 = 1 or S_1 = 1; otherwise 0
   inputs: DCI [cytosol] (activates), Th1I [cytosol] (activates)
   DCI positively regulates IFNgI [1,2]. Th1I activates IFNgI [1].
- IgA [cytosol]: level 1 if S_13 = 1 and S_16 = 1; otherwise 0
   inputs: IS [extracellular] (activates), BC [cytosol] (activates)
   BC activates IgA [1]. IS activates IgA [1].
- PIC [cytosol]: level 1 if S_22 = 1 and not (S_20 = 1 or S_7 = 1); otherwise 0
   inputs: EC [cytosol] (activates), IL10I [cytosol] (inhibits), IgA [cytosol] (inhibits)
   EC positively regulates PIC [1]. IgA negatively regulates PIC [1]. IL10I negatively regulates PIC [1].
- T0 [cytosol]: level 1 if S_5 = 1; otherwise 0
   inputs: DCII [cytosol] (activates)
   DCII positively regulates T0 [1].
- Th2II [cytosol]: level 1 if S_5 = 1 and S_9 = 1 and not (S_25 = 1); otherwise 0
   inputs: DCII [cytosol] (activates), IL12II [cytosol] (inhibits), T0 [cytosol] (activates)
   DCII in conjunction with T0 activates Th2II [1]. IL12II inhibites Th2II [1].
- DCI [cytosol]: level 1 if S_8 = 1; otherwise 0
   inputs: PIC [cytosol] (activates)
   PIC positively regulates DCI [1].
- IL4II [cytosol]: level 1 if S_10 = 1 and not (S_25 = 1) or S_15 = 1 or S_5 = 1 and S_9 = 1 and not (S_25 = 1); otherwise 0
   inputs: DCII [cytosol] (activates), IL12II [cytosol] (inhibits), T0 [cytosol] (activates), Th2II [cytosol] (activates), EL2 [cytosol] (activates)
   DCII in conjunction T0 positively regulates IL4II [1]. Th2II positively regulates IL4II [1]. IL12II negatively regulates IL4II [1]. EL2 negatively regulates IL4II [1].
- BC [cytosol]: level 1 if S_9 = 1 or S_13 = 1; otherwise 0
   inputs: BC [cytosol] (activates), T0 [cytosol] (activates)
   T0 positively regulates BC. BC positively regulates itself [1].
- IL13 [cytosol]: level 1 if S_19 = 1 and S_16 = 1 or S_15 = 1 or S_23 = 1; otherwise 0
   inputs: IS [extracellular] (activates), EL [cytosol] (activates), Th2I [cytosol] (activates), EL2 [cytosol] (activates)
   IS and EL in conjunction activate IL13 [1,9]. EL2 positively regulates IL13 [1]. Th2I activates IL13 [1,2,3,4,5,6,7,8]
- EL2 [cytosol]: level 1 if S_4 = 1 and S_17 = 1 or S_14 = 1 and S_17 = 1; otherwise 0
   inputs: IL13 [cytosol] (activates), IL5 [cytosol] (activates), IgE [cytosol] (activates)
   IL5 in conjunction with IgE activates EL2 [1]. IL5 in conjunction with IL13 activates EL2 [1].
- IL5 [cytosol]: level 1 if S_15 = 1 or S_23 = 1; otherwise 0
   inputs: Th2I [cytosol] (activates), EL2 [cytosol] (activates)
   EL2 activates IL5 [1]. Th2I activates IL5 [1,2,3,4,5,6,7,8].
- IL4I [cytosol]: level 1 if S_12 = 1; otherwise 0
   inputs: IL4II [cytosol] (activates)
   IL4II positively regulates IL4I [1].
- EL [cytosol]: level 1 if S_16 = 1 and not (S_15 = 1); otherwise 0
   inputs: IS [extracellular] (activates), EL2 [cytosol] (inhibits)
   IS positively regulates EL [1,2]. El2 negatively regulates EL [1].
- IL10I [cytosol]: level 1 if S_23 = 1; otherwise 0
   inputs: Th2I [cytosol] (activates)
   Th2I positively regulates Il10I [1].
- AD [cytosol]: level 1 if S_16 = 1 and not (S_3 = 1 and S_2 = 1) or S_21 = 1 and not (S_3 = 1 and S_2 = 1); otherwise 0
   inputs: IS [extracellular] (activates), IgG [cytosol] (inhibits), AD [cytosol] (activates), NE [cytosol] (regulates)
   IS positively regulates AD [1]. AD positively regulates AD [1,2,3]. NE negatively regulates AD [1,2,3]. IgG negatively regulates AD [1].
- EC [cytosol]: level 1 if S_21 = 1 or S_16 = 1; otherwise 0
   inputs: IS [extracellular] (activates), AD [cytosol] (activates)
   AD positively regulates EC [1]. IS positively regulates EC [1].
- Th2I [cytosol]: level 1 if S_10 = 1; otherwise 0
   inputs: Th2II [cytosol] (activates)
   Th2II positively regulates Th2I [1].
- TEL [cytosol]: level 1 if S_19 = 1 or S_15 = 1; otherwise 0
   inputs: EL [cytosol] (activates), EL2 [cytosol] (activates)
   EL positively regulates TEL [1]. EL2 positively regulates TEL [1].
- IL12II [cytosol]: level 1 if S_5 = 1 and S_9 = 1 and not (S_12 = 1); otherwise 0
   inputs: DCII [cytosol] (activates), T0 [cytosol] (activates), IL4II [cytosol] (inhibits)
   DCII in conjunction with T0 positively regulates IL12II [1]. IL4II negatively regulates IL12II [1].
- Th1II [cytosol]: level 1 if S_5 = 1 and S_9 = 1 and S_25 = 1; otherwise 0
   inputs: DCII [cytosol] (activates), IL12II [cytosol] (activates), T0 [cytosol] (activates)
   DCII in conjuction with T0 and Il12II positively regulates Th1II [1].